Pathway: UDP-N-acetyl-alpha-D-glucosamine biosynthesis
Organism: Saccharomyces cerevisiae (strain RM11-1a) (Baker's yeast)

Class: Nucleotide-sugar biosynthesis

Sub-pathway: alpha-D-glucosamine 6-phosphate from D-fructose 6-phosphate
Step 1 of 1: Putative glutamine--fructose-6-phosphate aminotransferase [isomerizing], gene SCRG_01975, UniProt B3LLX6, EC 2.6.1.16
  D-fructose 6-phosphate + L-glutamine = D-glucosamine 6-phosphate + L-glutamate [RHEA:13237]
  Function: Involved in amino sugar synthesis (formation of chitin, supplies the amino sugars of asparagine-linked oligosaccharides of glycoproteins).
